Pathway figure: Maize metabolic responses to Ustilago maydis infection in specific cell-types
Paper: Cell type specific transcriptional reprogramming of maize leaves during Ustilago maydis induced tumor formation. Mitzi Villajuana-Bonequi, et al. Sci Rep. 2019;9:10227. PMC6629649, Figure 3

Caption: Overview of maize metabolic responses to Ustilago maydis infection in specific cell-types. Genes differentially expressed (FDR ≤ 5%) are shown (A) HPT: Mapped 23299 out of 28034 (some of the data points may be mapped multiple times to different bins). Visible in this pathway: 2818. (B) HTT: Mapped 22714 out of 27240 (some of the data points may be mapped multiple times to different bins). Visible in this pathway: 2835. (C) seeTC: Mapped 14429 out of 17311 (some of the data points may be mapped multiple times to different bins). Visible in this pathway: 1901. (D) seeTC.vs.HTT: Mapped 24454 out of 29330 (some of the data points may be mapped multiple times to different bins). Visible in this pathway: 3040. Upregulated transcripts are shown in red and downregulated transcripts are colored blue.
